Category: Dynein light chain
Organism: Homo sapiens
Source: UniProt family, family

Members (3):
- DNAL4, DYNLL1, DYNLL2